Pathway figure: Pathway optimization by re-design of untranslated regions for L-tyrosine production in Escherichia coli
Paper: Pathway optimization by re-design of untranslated regions for L-tyrosine production in Escherichia coli. Seong Cheol Kim, et al. Sci Rep. 2015;5:13853. PMC4561953, F1
Automatic matches of the figure's words to Homo sapiens gene names (unchecked): PAEP, KRT10, PHKA2, TCFL5

Caption: (a) Each gene was under the control of synthetic expression design that substitutes native promoter and 5′-UTR with synthetic constitutive promoter and designed 5′-UTR specific to target gene. (b) Dashed lines indicate feedback regulation, ‘X’ denotes deletion of the tyrR gene, and thick red arrows represent overexpression of genes in the L-tyrosine synthetic pathway. Abbreviations: Glc, glucose; PEP, phosphoenolpyruvate; Pyr, pyruvate; AcCoA, acetyl-CoA; DAHP, 3-deoxy-D-arabino-heptulosonate-7-phosphate; DHQ, 3-dehydroquinate; DHS, 3-dehydroshikimate; SHIK, shikimate; S3P, shikimate-3-phosphate; EPSP, 5-enolpyruvylshikimate-3-phosphate; CHA, chorismate; PPA, prephenate; HPP, 3-hydroxyphenylpyruvate; L-tyr, L-tyrosine; KPP, keto-phenylpyruvate; L-Phe, L-phenylalanine. (c) Comparison of L-tyrosine productivity of wild-type (W3110) and rationally engineered (SCK1) E. coli strain. The specific productivity of L-tyrosine was increased to 0.0014 g/h/g DCW in the SCK1 strain while the wild type strain did not produce L-tyrosine. The y-axis represents specific productivity of L-tyrosine (g/h/g DCW) in each strain. Each point and error bar indicates means and standard deviations between measurements from biological triplicate cultures.
